Proposed differentiation pathway of ER+, PR+ breast cancers from ER−, PR− stem cells, and the reversal induced by progestins
Progestins in Hormone Replacement Therapies Reactivate Cancer Stem Cells in Women with Preexisting Breast Cancers: A Hypothesis. Kathryn B. Horwitz, et al. J Clin Endocrinol Metab. 2008 Sep;93(9):3295-3298. PMC2567860, F2

Proposed differentiation pathway of ER+, PR+ breast cancers from ER−, PR− stem cells, and the reversal induced by progestins. Data in support of this pathway are reported in Refs. , , and . All cells are CD44+, CD24−/low (not shown). Tumors are also ER+, but PR, the targets of progestins, are mainly shown for simplicity. Without stimulating proliferation, both progesterone and MPA reactivate CK5 in ER+, PR+ cells within 24 h especially in young, germinal tumors. Restoration of steroid receptors to CK5+ stem-like cells does not require hormones. Mitogenic effects of estrogens occur in later stages of these pathways after cells have acquired ER and PR.

Automatic matches of the figure's words to Homo sapiens gene names (unchecked): KRT5, CD44, FBN1
